meis2a (ZFIN:ZDB-GENE-020122-2)
Organism: Danio rerio
Type: Gene Ontology causal activity model

Annotated activities:
- meis2a acts causally upstream of or within embryonic viscerocranium morphogenesis [PMID 23559552]